Automatic matches of the figure's words to Homo sapiens gene names (unchecked): GPX4, TXNRD1, GSS, GSR, KLHL27, HMGCR
Automatic matches of the figure's words to Mus musculus gene names (unchecked): Gpx4, Txnrd1, Gss, Gsr, Ipp, Hmgcr

Caption: Schematic description of the two defense mechanisms identified in ferroptosis, the GSH-dependent GPx4 pathway, and the NADPH-dependent FSP1 pathway. Glutamine (Gln); glutamate (Glu); cysteine (Cys); glycine (Gly); glutathione-disulfide reductase (GSR); stimulating proteins 1 and 3 (SP1/3); nuclear factor Y (NF-Y); cAMP-response element modulator-tau (CREM-tau); early growth response protein 1 (EGR1); nuclear factor κB (NF-κB); sterol regulatory-binding element 1 (SREBP1).
Paper: Ferroptosis: mechanisms and links with diseases. Hong-fa Yan, et al. Signal Transduct Target Ther. 2021;6:49. PMC7858612, F3
Pathway figure: Ferroptosis: mechanisms and links with diseases
